One subsystem of Curated model of A. baumannii ATCC 19606 (BioModels MODEL2406250005), a genome-scale metabolic model of Acinetobacter baumannii ATCC 19606 = CIP 70.34 = JCM 6841: 267 reactions and 248 genes (part 3 of 3).

reaction | equation | compartment | EC | gene rule | PMID
Fructoselysine transport via proton symport (periplasm) | H+ [periplasm_0] + fructoselysine [periplasm_0] → H+ [cytosol_0] + fructoselysine [cytosol_0] | several | - | HMPREF0010_01088 | -
Glucose dehydrogenase (ubiquinone-8 as acceptor) (periplasm) | H2O [periplasm_0] + D-Glucose [periplasm_0] + Ubiquinone-8 [cytosol_0] → H+ [periplasm_0] + GLCN [periplasm_0] + Ubiquinol-8 [cytosol_0] | several | - | HMPREF0010_03408 | -
D-gluconate transport via proton symport, reversible (periplasm) | H+ [periplasm_0] + GLCN [periplasm_0] ⇌ H+ [cytosol_0] + GLCN [cytosol_0] | several | - | HMPREF0010_01742 | -
glycolate transport via sodium symport (periplasm) | Glycolate [periplasm_0] + Na+ [periplasm_0] → Glycolate [cytosol_0] + Na+ [cytosol_0] | several | - | HMPREF0010_03534 | -
H2O transport via diffusion (periplasm) | H2O [periplasm_0] ⇌ H2O [cytosol_0] | several | - | HMPREF0010_02467 | -
3-hydroxycinnamic acid transport via proton symport, reversible (periplasm) | H+ [periplasm_0] + 3-Coumaric acid [periplasm_0] ⇌ H+ [cytosol_0] + 3-Coumaric acid [cytosol_0] | several | - | HMPREF0010_00444 | -
L-homoserineserine efflux via proton symport | H+ [periplasm_0] + L-Homoserine [cytosol_0] → H+ [cytosol_0] + L-Homoserine [periplasm_0] | several | - | HMPREF0010_02555 or HMPREF0010_03196 | -
3-(3-hydroxyphenyl)propionate transport via proton symport, reversible (periplasm) | H+ [periplasm_0] + Dihydro-3-coumaric acid [periplasm_0] ⇌ H+ [cytosol_0] + Dihydro-3-coumaric acid [cytosol_0] | several | - | HMPREF0010_00444 | -
KDO(2)-lipid IV A transport via ABC system (periplasm) | H2O [cytosol_0] + ATP [cytosol_0] + kdo2-lipid iva [cytosol_0] → ADP [cytosol_0] + Phosphate [cytosol_0] + H+ [cytosol_0] + kdo2-lipid iva [periplasm_0] | several | - | HMPREF0010_00803 | -
potassium transport out via proton antiport (periplasm) | H+ [periplasm_0] + K+ [cytosol_0] → H+ [cytosol_0] + K+ [periplasm_0] | several | 2.A.37.-.- | HMPREF0010_02562 or HMPREF0010_01872 | -
Lactose transport via proton aniport (periplasm) | H+ [periplasm_0] + LACT [cytosol_0] → H+ [cytosol_0] + LACT [periplasm_0] | several | - | HMPREF0010_03179 | -
lipid (cold) A transport via ABC system (periplasm) | H2O [cytosol_0] + ATP [cytosol_0] + cold adapted KDO(2)-lipid (A) [cytosol_0] → ADP [cytosol_0] + Phosphate [cytosol_0] + H+ [cytosol_0] + cold adapted KDO(2)-lipid (A) [periplasm_0] | several | - | HMPREF0010_00803 | -
lipid A transport via ABC system (periplasm) | H2O [cytosol_0] + ATP [cytosol_0] + kdo2-lipid a [cytosol_0] → ADP [cytosol_0] + Phosphate [cytosol_0] + H+ [cytosol_0] + kdo2-lipid a [periplasm_0] | several | 3.6.3.39 | HMPREF0010_00803 | -
melibiose transport in via antiport (periplasm) | H+ [periplasm_0] + Melibiose [cytosol_0] → H+ [cytosol_0] + Melibiose [periplasm_0] | several | - | HMPREF0010_03179 | -
Magnesium (Mg+2) ABC transporter (ubtake, periplasm) | H2O [cytosol_0] + ATP [cytosol_0] + Mg [periplasm_0] → ADP [cytosol_0] + Phosphate [cytosol_0] + H+ [cytosol_0] + Mg [cytosol_0] | several | 3.6.3.2, 7.2.2.m | HMPREF0010_00279 | -
magnesium transport in/out via permease (no H+) | Mg [cytosol_0] ⇌ Mg [extracellular_0] | several | 1.A.35.-.- | HMPREF0010_02609 or HMPREF0010_01877 | -
magnesium transport via ABC system | H2O [cytosol_0] + ATP [cytosol_0] + Mg [extracellular_0] → ADP [cytosol_0] + Phosphate [cytosol_0] + H+ [cytosol_0] + Mg [cytosol_0] | several | 3.6.3.2, 7.2.2.m | Unknown144 | -
S-methylmethionine permease (periplasm) | H+ [periplasm_0] + S-Methyl-L-methionine [periplasm_0] → H+ [cytosol_0] + S-Methyl-L-methionine [cytosol_0] | several | - | HMPREF0010_02501 | -
molybdate transport via ABC system (periplasm) | H2O [cytosol_0] + ATP [cytosol_0] + Molybdate [periplasm_0] → ADP [cytosol_0] + Phosphate [cytosol_0] + H+ [cytosol_0] + Molybdate [cytosol_0] | several | 3.6.3.29, 3.A.1.8.- | HMPREF0010_00623 and HMPREF0010_00622 and HMPREF0010_00621 | -
EX_cpd11574 | Molybdate [cytosol_0] ⇌ Molybdate [extracellular_0] | several | - | - | -
sodium transport out via proton antiport (cytoplasm to periplasm) | H+ [periplasm_0] + Na+ [cytosol_0] → H+ [cytosol_0] + Na+ [periplasm_0] | several | - | HMPREF0010_02562 | -
nickel transport via ABC system (uptake, periplasm) | H2O [cytosol_0] + ATP [cytosol_0] + Ni2+ [periplasm_0] → ADP [cytosol_0] + Phosphate [cytosol_0] + H+ [cytosol_0] + Ni2+ [cytosol_0] | several | - | HMPREF0010_00279 | -
NMN permease (periplasm) | Nicotinamide ribonucleotide [periplasm_0] → Nicotinamide ribonucleotide [cytosol_0] | several | - | HMPREF0010_01477 | -
phosphatidate transport via ABC system (n-C12:0, periplasm) | H2O [cytosol_0] + ATP [cytosol_0] + 1,2-didodecanoyl-sn-glycerol 3-phosphate [cytosol_0] → ADP [cytosol_0] + Phosphate [cytosol_0] + H+ [cytosol_0] + 1,2-didodecanoyl-sn-glycerol 3-phosphate [periplasm_0] | several | - | HMPREF0010_00803 | -
phosphatidate transport via ABC system (n-C14:0, periplasm) | H2O [cytosol_0] + ATP [cytosol_0] + 1,2-ditetradecanoyl-sn-glycerol 3-phosphate [cytosol_0] → ADP [cytosol_0] + Phosphate [cytosol_0] + H+ [cytosol_0] + 1,2-ditetradecanoyl-sn-glycerol 3-phosphate [periplasm_0] | several | - | HMPREF0010_00803 | -
phosphatidate transport via ABC system (n-C14:1, periplasm) | H2O [cytosol_0] + ATP [cytosol_0] + 1,2-ditetradec-7-enoyl-sn-glycerol 3-phosphate [cytosol_0] → ADP [cytosol_0] + Phosphate [cytosol_0] + H+ [cytosol_0] + 1,2-ditetradec-7-enoyl-sn-glycerol 3-phosphate [periplasm_0] | several | - | HMPREF0010_00803 | -
phosphatidate transport via ABC system (n-C16:0, periplasm) | H2O [cytosol_0] + ATP [cytosol_0] + 1,2-dihexadecanoyl-sn-glycerol 3-phosphate [cytosol_0] → ADP [cytosol_0] + Phosphate [cytosol_0] + H+ [cytosol_0] + 1,2-dihexadecanoyl-sn-glycerol 3-phosphate [periplasm_0] | several | - | HMPREF0010_00803 | -
phosphatidate transport via ABC system (n-C16:1, periplasm) | H2O [cytosol_0] + ATP [cytosol_0] + 1,2-dihexadec-9-enoyl-sn-glycerol 3-phosphate [cytosol_0] → ADP [cytosol_0] + Phosphate [cytosol_0] + H+ [cytosol_0] + 1,2-dihexadec-9-enoyl-sn-glycerol 3-phosphate [periplasm_0] | several | - | HMPREF0010_00803 | -
phosphatidate transport via ABC system (n-C18:0, periplasm) | H2O [cytosol_0] + ATP [cytosol_0] + 1,2-dioctadecanoyl-sn-glycerol 3-phosphate [cytosol_0] → ADP [cytosol_0] + Phosphate [cytosol_0] + H+ [cytosol_0] + 1,2-dioctadecanoyl-sn-glycerol 3-phosphate [periplasm_0] | several | - | HMPREF0010_00803 | -
phosphatidate transport via ABC system (n-C18:1, periplasm) | H2O [cytosol_0] + ATP [cytosol_0] + 1,2-dioctadec-11-enoyl-sn-glycerol 3-phosphate [cytosol_0] → ADP [cytosol_0] + Phosphate [cytosol_0] + H+ [cytosol_0] + 1,2-dioctadec-11-enoyl-sn-glycerol 3-phosphate [periplasm_0] | several | - | HMPREF0010_00803 | -
phosphatidylethanolamine transport via ABC system (n-C12:0, periplasm) | H2O [cytosol_0] + ATP [cytosol_0] + phosphatidylethanolamine didodecanoyl [cytosol_0] → ADP [cytosol_0] + Phosphate [cytosol_0] + H+ [cytosol_0] + phosphatidylethanolamine didodecanoyl [periplasm_0] | several | - | HMPREF0010_00803 | -
phosphatidylethanolamine transport via ABC system (n-C14:0, periplasm) | H2O [cytosol_0] + ATP [cytosol_0] + phosphatidylethanolamine ditetradecanoyl [cytosol_0] → ADP [cytosol_0] + Phosphate [cytosol_0] + H+ [cytosol_0] + phosphatidylethanolamine (ditetradecanoyl, n-C14:0) [periplasm_0] | several | - | HMPREF0010_00803 | -
phosphatidylethanolamine transport via ABC system (n-C14:1, periplasm) | H2O [cytosol_0] + ATP [cytosol_0] + phosphatidylethanolamine ditetradec-7-enoyl [cytosol_0] → ADP [cytosol_0] + Phosphate [cytosol_0] + H+ [cytosol_0] + phosphatidylethanolamine (ditetradec-7-enoyl, n-C14:1) [periplasm_0] | several | - | HMPREF0010_00803 | -
phosphatidylethanolamine transport via ABC system (n-C16:0, periplasm) | H2O [cytosol_0] + ATP [cytosol_0] + phosphatidylethanolamine dihexadecanoyl [cytosol_0] → ADP [cytosol_0] + Phosphate [cytosol_0] + H+ [cytosol_0] + phosphatidylethanolamine (dihexadecanoyl, n-C16:0) [periplasm_0] | several | - | HMPREF0010_00803 | -
phosphatidylethanolamine transport via ABC system (n-C16:1, periplasm) | H2O [cytosol_0] + ATP [cytosol_0] + phosphatidylethanolamine dihexadec-9enoyl [cytosol_0] → ADP [cytosol_0] + Phosphate [cytosol_0] + H+ [cytosol_0] + phosphatidylethanolamine dihexadec-9enoyl [periplasm_0] | several | - | HMPREF0010_00803 | -
phosphatidylethanolamine transport via ABC system (n-C18:0, periplasm) | H2O [cytosol_0] + ATP [cytosol_0] + phosphatidylethanolamine dioctadecanoyl [cytosol_0] → ADP [cytosol_0] + Phosphate [cytosol_0] + H+ [cytosol_0] + phosphatidylethanolamine (dioctadecanoyl, n-C18:0) [periplasm_0] | several | - | HMPREF0010_00803 | -
phosphatidylethanolamine transport via ABC system (n-C18:1, periplasm) | H2O [cytosol_0] + ATP [cytosol_0] + phosphatidylethanolamine dioctadec-11-enoyl [cytosol_0] → ADP [cytosol_0] + Phosphate [cytosol_0] + H+ [cytosol_0] + phosphatidylethanolamine dioctadec-11-enoyl [periplasm_0] | several | - | HMPREF0010_00803 | -
phosphatidylglycerol transport via ABC system (n-C12:0, periplasm) | H2O [cytosol_0] + ATP [cytosol_0] + Phosphatidylglycerol didodecanoyl [cytosol_0] → ADP [cytosol_0] + Phosphate [cytosol_0] + H+ [cytosol_0] + Phosphatidylglycerol didodecanoyl [periplasm_0] | several | - | HMPREF0010_00803 | -
phosphatidylglycerol transport via ABC system (n-C14:0, periplasm) | H2O [cytosol_0] + ATP [cytosol_0] + Phosphatidylglycerol ditetradecanoyl [cytosol_0] → ADP [cytosol_0] + Phosphate [cytosol_0] + H+ [cytosol_0] + Phosphatidylglycerol (ditetradecanoyl, n-C14:0) [periplasm_0] | several | - | HMPREF0010_00803 | -
phosphatidylglycerol transport via ABC system (n-C14:1, periplasm) | H2O [cytosol_0] + ATP [cytosol_0] + Phosphatidylglycerol ditetradec-7-enoyl [cytosol_0] → ADP [cytosol_0] + Phosphate [cytosol_0] + H+ [cytosol_0] + Phosphatidylglycerol (ditetradec-7-enoyl, n-C14:1) [periplasm_0] | several | - | HMPREF0010_00803 | -
phosphatidylglycerol transport via ABC system (n-C16:0, periplasm) | H2O [cytosol_0] + ATP [cytosol_0] + Phosphatidylglycerol dihexadecanoyl [cytosol_0] → ADP [cytosol_0] + Phosphate [cytosol_0] + H+ [cytosol_0] + Phosphatidylglycerol dihexadecanoyl [periplasm_0] | several | - | HMPREF0010_00803 | -
phosphatidylglycerol transport via ABC system (n-C16:1, periplasm) | H2O [cytosol_0] + ATP [cytosol_0] + Phosphatidylglycerol dihexadec-9-enoyl [cytosol_0] → ADP [cytosol_0] + Phosphate [cytosol_0] + H+ [cytosol_0] + Phosphatidylglycerol dihexadec-9-enoyl [periplasm_0] | several | - | HMPREF0010_00803 | -
phosphatidylglycerol transport via ABC system (n-C18:0, periplasm) | H2O [cytosol_0] + ATP [cytosol_0] + Phosphatidylglycerol dioctadecanoyl [cytosol_0] → ADP [cytosol_0] + Phosphate [cytosol_0] + H+ [cytosol_0] + Phosphatidylglycerol dioctadecanoyl [periplasm_0] | several | - | HMPREF0010_00803 | -
phosphatidylglycerol transport via ABC system (n-C18:1, periplasm) | H2O [cytosol_0] + ATP [cytosol_0] + Phosphatidylglycerol dioctadec-11-enoyl [cytosol_0] → ADP [cytosol_0] + Phosphate [cytosol_0] + H+ [cytosol_0] + Phosphatidylglycerol dioctadec-11-enoyl [periplasm_0] | several | - | HMPREF0010_00803 | -
phosphatidylglycerophosphate transport via ABC system (n-C12:0, periplasm) | H2O [cytosol_0] + ATP [cytosol_0] + Phosphatidylglycerophosphate didodecanoyl [cytosol_0] → ADP [cytosol_0] + Phosphate [cytosol_0] + H+ [cytosol_0] + Phosphatidylglycerophosphate didodecanoyl [periplasm_0] | several | - | HMPREF0010_00803 | -
phosphatidylglycerophosphate transport via ABC system (n-C14:0, periplasm) | H2O [cytosol_0] + ATP [cytosol_0] + Phosphatidylglycerophosphate ditetradecanoyl [cytosol_0] → ADP [cytosol_0] + Phosphate [cytosol_0] + H+ [cytosol_0] + Phosphatidylglycerophosphate (ditetradecanoyl, n-C14:0) [periplasm_0] | several | - | HMPREF0010_00803 | -
phosphatidylglycerophosphate transport via ABC system (n-C14:1, periplasm) | H2O [cytosol_0] + ATP [cytosol_0] + Phosphatidylglycerophosphate ditetradec-7-enoyl [cytosol_0] → ADP [cytosol_0] + Phosphate [cytosol_0] + H+ [cytosol_0] + Phosphatidylglycerophosphate (ditetradec-7-enoyl, n-C14:1) [periplasm_0] | several | - | HMPREF0010_00803 | -
phosphatidylglycerophosphate transport via ABC system (n-C16:0, periplasm) | H2O [cytosol_0] + ATP [cytosol_0] + Phosphatidylglycerophosphate dihexadecanoyl [cytosol_0] → ADP [cytosol_0] + Phosphate [cytosol_0] + H+ [cytosol_0] + Phosphatidylglycerophosphate dihexadecanoyl [periplasm_0] | several | - | HMPREF0010_00803 | -
phosphatidylglycerophosphate transport via ABC system (n-C16:1, periplasm) | H2O [cytosol_0] + ATP [cytosol_0] + Phosphatidylglycerophosphate dihexadec-9-enoyl [cytosol_0] → ADP [cytosol_0] + Phosphate [cytosol_0] + H+ [cytosol_0] + Phosphatidylglycerophosphate (dihexadec-9-enoyl, n-C16:1) [periplasm_0] | several | - | HMPREF0010_00803 | -
phosphatidylglycerophosphate transport via ABC system (n-C18:0, periplasm) | H2O [cytosol_0] + ATP [cytosol_0] + Phosphatidylglycerophosphate dioctadecanoyl [cytosol_0] → ADP [cytosol_0] + Phosphate [cytosol_0] + H+ [cytosol_0] + Phosphatidylglycerophosphate dioctadecanoyl [periplasm_0] | several | - | HMPREF0010_00803 | -
phosphatidylglycerophosphate transport via ABC system (n-C18:1, periplasm) | H2O [cytosol_0] + ATP [cytosol_0] + Phosphatidylglycerophosphate dioctadec-11-enoyl [cytosol_0] → ADP [cytosol_0] + Phosphate [cytosol_0] + H+ [cytosol_0] + Phosphatidylglycerophosphate dioctadec-11-enoyl [periplasm_0] | several | - | HMPREF0010_00803 | -
3-phenylpropionate transport via proton symport, reversible (periplasm) | H+ [periplasm_0] + Phenylpropanoate [periplasm_0] ⇌ H+ [cytosol_0] + Phenylpropanoate [cytosol_0] | several | - | HMPREF0010_00306 | -
psicoselysine transport via proton symport (periplasm) | H+ [periplasm_0] + psicoselysine [periplasm_0] → H+ [cytosol_0] + psicoselysine [cytosol_0] | several | - | HMPREF0010_01088 | -
L-serine via sodium symport (periplasm) | L-Serine [periplasm_0] + Na+ [periplasm_0] → L-Serine [cytosol_0] + Na+ [cytosol_0] | several | - | HMPREF0010_00821 | -
shikimate transport in via proton symport (periplasm) | H+ [periplasm_0] + Shikimate [periplasm_0] → H+ [cytosol_0] + Shikimate [cytosol_0] | several | - | HMPREF0010_03227 | -
sulfate transport via ABC system (periplasm) | H2O [cytosol_0] + ATP [cytosol_0] + Sulfate [periplasm_0] → ADP [cytosol_0] + Phosphate [cytosol_0] + Sulfate [cytosol_0] + H+ [cytosol_0] | several | 3.6.3.25 | (HMPREF0010_00623 and HMPREF0010_00622 and HMPREF0010_00621) or (HMPREF0010_02168 and HMPREF0010_02170 and HMPREF0010_02169 and HMPREF0010_02172) | -
tungstate transport via ABC system (periplasm) | H2O [cytosol_0] + ATP [cytosol_0] + tungstate [periplasm_0] → ADP [cytosol_0] + Phosphate [cytosol_0] + H+ [cytosol_0] + tungstate [cytosol_0] | several | 7.3.2.g | HMPREF0010_00623 and HMPREF0010_00622 and HMPREF0010_00621 | -
ribose transport via diffusion (extracellular to periplasm) | D-Ribose [extracellular_0] ⇌ D-Ribose [cytosol_0] | several | - | - | -
L-asparagine transport via diffusion (extracellular to periplasm) | L-Asparagine [extracellular_0] ⇌ L-Asparagine [cytosol_0] | several | - | - | -
2-Oxobutanoate transport via proton symport | 2-Oxobutyrate [extracellular_0] ⇌ 2-Oxobutyrate [cytosol_0] | several | - | - | -
EX_gln_L_e,  transport of l-glutamine [extraorganism-cytosol](passive) | L-Glutamine [extracellular_0] ⇌ L-Glutamine [cytosol_0] | several | - | - | -
EX_gln_L_e,  transport of l-glutamine [extraorganism-cytosol](passive) | Phosphatidylglycerophosphate dioctadec-11-enoyl [cytosol_0] ⇌ Phosphatidylglycerophosphate dioctadec-11-enoyl [extracellular_0] | several | - | - | -
EX_adn_e | Adenosine [extracellular_0] ⇌ Adenosine [cytosol_0] | several | - | - | -
Propionate transport, diffusion | Propionate [extracellular_0] ⇌ Propionate [cytosol_0] | several | - | - | -
L-threonine transport via diffusion (extracellular to periplasm) | L-Threonine [extracellular_0] ⇌ L-Threonine [cytosol_0] | several | - | - | -
L-threonine efflux transport via proton antiport (periplasm) | H+ [periplasm_0] + L-Threonine [cytosol_0] → H+ [cytosol_0] + L-Threonine [periplasm_0] | several | - | HMPREF0010_02555 or HMPREF0010_01371 | -
L-threonine  via sodium symport (periplasm) | L-Threonine [periplasm_0] + Na+ [periplasm_0] → L-Threonine [cytosol_0] + Na+ [cytosol_0] | several | - | HMPREF0010_00821 | -
D-Malate transport via diffusion (extracellular to periplasm) | D-Malate [extracellular_0] ⇌ D-Malate [cytosol_0] | several | - | - | -
Hexanoate transport via diffusion (extracellular to periplasm) | Hexanoate [extracellular_0] ⇌ Hexanoate [cytosol_0] | several | - | - | -
4-Hydroxybenzoate  transport (ex) | 4-Hydroxybenzoate [extracellular_0] ⇌ 4-Hydroxybenzoate [cytosol_0] | several | - | - | -
transport of quinate [extraorganism-periplasm](passive) | Quinate [extracellular_0] ⇌ Quinate [cytosol_0] | several | - | - | -
putrescine excretion (cytosol to extracellular) | Putrescine [extracellular_0] → Putrescine [cytosol_0] | several | - | - | -
L-arabinoase extracellular transport | L-Arabinose [extracellular_0] ⇌ L-Arabinose [cytosol_0] | several | - | - | -
L-arabinose transport via proton antiport (periplasm) | H+ [periplasm_0] + L-Arabinose [cytosol_0] → H+ [cytosol_0] + L-Arabinose [periplasm_0] | several | - | HMPREF0010_03179 | -
beta D-galactose transport via diffusion (extracellular to periplasm) | beta D-Galactose [extracellular_0] ⇌ beta D-Galactose [cytosol_0] | several | - | - | -
Citrate transport | Citrate [extracellular_0] → Citrate [cytosol_0] | several | - | - | -
ATP synthase (four protons for one ATP) | ADP [cytosol_0] + Phosphate [cytosol_0] + 4 H+ [cytosol_0] ⇌ H2O [cytosol_0] + ATP [cytosol_0] + 3 H+ [extracellular_0] | several | 3.6.3.14, 7.1.2.2 | HMPREF0010_03183 and HMPREF0010_03184 and HMPREF0010_03185 and HMPREF0010_03186 and HMPREF0010_03187 and HMPREF0010_03188 and HMPREF0010_03189 and HMPREF0010_03190 | -
ZN2t4 | Zn2+ [cytosol_0] + H+ [extracellular_0] + K+ [extracellular_0] ⇌ Zn2+ [extracellular_0] + H+ [cytosol_0] + K+ [cytosol_0] | several | - | HMPREF0010_02497 or HMPREF0010_02951 or HMPREF0010_03680 | -
Zinc-ABC transport | H2O [cytosol_0] + ATP [cytosol_0] + Zn2+ [extracellular_0] → ADP [cytosol_0] + Phosphate [cytosol_0] + Zn2+ [cytosol_0] + H+ [cytosol_0] | several | 3.A.1.15.-, 7.2.2.s | HMPREF0010_03194 and HMPREF0010_03192 and HMPREF0010_03195 | -
LYSt3r | L-Lysine [cytosol_0] + H+ [extracellular_0] ⇌ L-Lysine [extracellular_0] + H+ [cytosol_0] | several | - | HMPREF0010_02464 or HMPREF0010_00985 or HMPREF0010_02952 or HMPREF0010_00101 | -
L-lysine reversible transport via proton symport | L-Lysine [extracellular_0] + H+ [extracellular_0] ⇌ L-Lysine [cytosol_0] + H+ [cytosol_0] | several | - | HMPREF0010_02785 | -
L-Lysine-ABC transport | H2O [cytosol_0] + ATP [cytosol_0] + L-Lysine [extracellular_0] → ADP [cytosol_0] + Phosphate [cytosol_0] + L-Lysine [cytosol_0] + H+ [cytosol_0] | several | 3.6.3.21 | HMPREF0010_00975 | -
L-Methionine ABC transport | H2O [cytosol_0] + ATP [cytosol_0] + L-Methionine [extracellular_0] → ADP [cytosol_0] + Phosphate [cytosol_0] + L-Methionine [cytosol_0] + H+ [cytosol_0] | several | 3.6.3.22 | (HMPREF0010_00153 or HMPREF0010_00893 or HMPREF0010_00892 or HMPREF0010_03008) and (HMPREF0010_00895 or HMPREF0010_00151) and Unknown25 | -
EX_cpd00060 | L-Methionine [cytosol_0] → L-Methionine [extracellular_0] | several | - | - | -
L-Ornithine-ABC transport | H2O [cytosol_0] + ATP [cytosol_0] + Ornithine [extracellular_0] → ADP [cytosol_0] + Phosphate [cytosol_0] + Ornithine [cytosol_0] + H+ [cytosol_0] | several | 3.6.3.21 | HMPREF0010_00975 | -
arginine/ornithine antiporter | L-Arginine [extracellular_0] + Ornithine [cytosol_0] ⇌ L-Arginine [cytosol_0] + Ornithine [extracellular_0] | several | - | HMPREF0010_01456 | -
Copper transport via ABC system | H2O [cytosol_0] + ATP [cytosol_0] + Cu2+ [extracellular_0] → ADP [cytosol_0] + Phosphate [cytosol_0] + Cu2+ [cytosol_0] + H+ [cytosol_0] | several | - | HMPREF0010_03635 | -
Copper export via ATPase | H2O [cytosol_0] + ATP [cytosol_0] + Cu2+ [cytosol_0] → ADP [cytosol_0] + Phosphate [cytosol_0] + Cu2+ [extracellular_0] + H+ [cytosol_0] | several | 3.6.3.-, 3.6.3.4, 3.A.3.-.- | HMPREF0010_03635 | -

Subsystem: Transport reactions